Organism: Homo sapiens
Source: UbiBrowser, known E3 ligase substrates

Substrates (3):
- CRY1 (cryptochrome circadian regulator 1): PMID 24658274
- CRY2 (cryptochrome circadian regulator 2): PMID 17463251
- CYR1: PMID 22199232

E3 family: F-box
E3 ubiquitin ligase: FBXL3 (F-box and leucine rich repeat protein 3)
